MARVELD3 (Homo sapiens): relations recorded in Comparative Toxicogenomics Database
Gene-to-gene relations here were derived automatically, often by joining two papers through a shared chemical. They need not mean that one gene acts on the other.

MARVELD3 has its expression controlled by NOG [PMID 27188386].
MARVELD3 is affected by Arsenic [PMID 25304211, 32525701]; Resveratrol [PMID 23557933]; aflatoxin B1 [PMID 27153756]; all-trans-retinoic acid [PMID 21934132]; benzo[a]pyrene [PMID 26238291, 27901495]; bis(2-ethylhexyl) phthalate [PMID 31163220]; cadmium dichloride [PMID 26472689]; carbamazepine [PMID 25979313]; cisplatin [PMID 27392435]; copper(II) sulfate [PMID 19549813]; dorsomorphin [PMID 27188386]; entinostat [PMID 26272509, 27188386]; leflunomide [PMID 28988120]; mercury dibromide [PMID 26272509, 27188386]; methylisothiazolinone [PMID 31629900]; ochratoxin A [PMID 30763683]; p-chloromercuribenzoic acid [PMID 26272509, 27188386]; paracetamol [PMID 29067470, 33387578]; perfluorooctane-1-sulfonic acid [PMID 25812627]; perfluorooctanoic acid [PMID 25812627]; phenylmercury acetate [PMID 26272509, 27188386]; silicon dioxide [PMID 25895662]; sodium arsenite [PMID 29301061, 32844245, 37682722]; trichostatin A [PMID 24935251]; valproic acid [PMID 23179753, 25979313, 26272509, 27188386, 29154799].